Pathway figure: In Silico Determination of the Effect of Multi-Target Drugs on Calcium Dynamics Signaling Network Underlying Sea Urchin Spermatozoa Motility
Paper: In Silico Determination of the Effect of Multi-Target Drugs on Calcium Dynamics Signaling Network Underlying Sea Urchin Spermatozoa Motility. Jesús Espinal-Enríquez, et al. PLoS One. 2014;9(8):e104451. PMC4146467, F1
Candidate Mus musculus genes, from OCR of the figure and alias matching: Gc, ci, ac

Caption: A) Upper part: Schematic representation of the components of the signaling pathway triggered by speract in the sperm flagellum. Arrows traversing the membrane show ion fluxes. Arrows within the cell are indicative of causal relations. B) Bottom part: Signaling pathway operation diagram, black arrows correspond to activation, red lines to deactivation and yellow arrows can be activating or inhibitory depending on the relative state of the pathway elements being interconnected. Once speract binds to its receptor the several feedback loops are triggered according to the nature of the links involved. The concatenation of these loops leads to oscillatory stages of the whole pathway. The color code identifies corresponding upper and lower part components. Current models propose that the binding of speract to its receptor promotes the synthesis of cGMP that activates K+ selective and cyclic nucleotide-gated channels (KCNG) leading to membrane potential (V) hyperpolarization , , –, . This V change first induces an intracellular pH increase via a Na+/H+ exchanger (NHE) activation, , , , stimulates hyperpolarization-activated and cyclic nucleotide-gated channels (HCN) –, removes the inactivation of voltage-gated channels HVA and LVA , (CaV), and facilitates extrusion by Na+/Ca2+ exchangers (NCE) , . The opening of HCN and the influx of Na+ contribute to V depolarization, and concomitant increases in and further depolarize V. It has been proposed that the increases could lead to the opening of -regulated Cl channels (CaCC) and/or -regulated K+ channels (CaKC), which would then contribute to hyperpolarize the V again, removing inactivation from CaV channels and opening HCN channels, , , . It is thought that this series of events is then cyclically repeated generating a sequence of V-dependent turns. B) Network model of the signaling pathway. The network can be envisaged as a circuit where each node represents an element of the pathway and links, either in the form of arrows or lines, correspond to connections determined in the bottom part of (A). The activating or inhibitory nature of the yellow lines depends on the value of voltage (V). Yellow nodes represent binary nodes (0,1), and the four brown nodes are ternary nodes that can take values 0, 1 and 2. Changes in the node states are determined by the connected nodes by means of a regulatory function (or truth table). As an illustration we present the case of the cGMP shown at the bottom left of (B). The first 3 columns in this table contain all the possible activation states of the cGMP regulators: GC, which is an activator; PDE, an inhibitor and cGMP (cGMP is a self-regulator); the fourth column shows the values for the function that correspond to each combination of the regulators. Additional nomenclature note: Speract receptor (SR); guanylate cyclase (GC); unknown channels sensitive to cAMP (cAMPCC); pump (CaP); dCa, dCl, dNa, dK are abbreviations for permeability changes in [Ca2+], [Cl−], [Na+] and [K+], respectively.
